MNXR186689: reaction in the MetaNetX namespace

Reaction: (E)-4-coumaroyl-CoA + an anthocyanidin 3,5-di-O-beta-D-glucoside = CoA + Anthocyanidin 3-glucoside-5-hydroxycinnamoylglucoside
Not balanced or not checked.
Compounds:
- (E)-4-coumaroyl-CoA (MNXM1363816; chebi:85008), C30H38N7O18P3S, charge -4, SMILES CC(C)(COP(=O)([O-])OP(=O)([O-])OC[C@H]1O[C@@H](N2C=NC3=C2N=CN=C3N)[C@H](O)[C@@H]1OP(=O)([O-])[O-])[C@@H](O)C(=O)NCCC(=O)NCCSC(=O)/C=C/C1=CC=C(O)C=C1
- an anthocyanidin 3,5-di-O-beta-D-glucoside (MNXM739552; chebi:57503), C27H28O15*2, charge 0, SMILES [*]C1=CC(C2=[O+]C3=C(C=C2O[C@@H]2O[C@H](CO)[C@@H](O)[C@H](O)[C@H]2O)C(O[C@@H]2O[C@H](CO)[C@@H](O)[C@H](O)[C@H]2O)=CC([O-])=C3)=CC([*])=C1O
- CoA (MNXM727276; chebi:57287), C21H32N7O16P3S, charge -4, SMILES CC(C)(COP(=O)([O-])OP(=O)([O-])OC[C@H]1O[C@@H](N2C=NC3=C2N=CN=C3N)[C@H](O)[C@@H]1OP(=O)([O-])[O-])[C@@H](O)C(=O)NCCC(=O)NCCS
- Anthocyanidin 3-glucoside-5-hydroxycinnamoylglucoside (MNXM739555; seedM:cpd12863), C36H29O15*8, charge 1, SMILES [*]C1=C([*])C([*])=C(C2=[O+]C3=C([*])C([*])=C([*])C(O[C@@H]4O[C@H](COC(=O)/C=C/C5=CC=C(O)C=C5)[C@@H](O)[C@H](O)[C@H]4O)=C3C=C2O[C@@H]2O[C@H](CO)[C@@H](O)[C@H](O)[C@H]2O)C([*])=C1[*]

The same reaction in each source database:
- ModelSEED rxn46103: 4-Coumaroyl-CoA + Anthocyanidin-3,5-diglucoside = CoA + Anthocyanidin 3-glucoside-5-hydroxycinnamoylglucoside
